A human disease entry

## Genes
* TSPYL1 (TSPY like 1)

Name of this disease: Sudden infant death with dysgenesis of the testes syndrome
KEGG disease H02174
Category: Nervous system disease

Sudden infant death with dysgenesis of the testes syndrome (SIDDT) is an autosomal recessive syndrome that was first identified in an Old Order Amish community. Infants with SIDDT appear normal at birth, develop signs of visceral and autonomic dysfunction early in life, and die before 12 months of age of abrupt cardiorespiratory arrest. SIDDT was identified to be caused by loss of function mutations in the TSPYL1 gene.

## Classification
* Human diseases in ICD-11 classification > 21 Symptoms, signs or clinical findings, not elsewhere classified > Ill-defined and unknown causes of mortality > MH11  Sudden infant death syndrome

## Cross-references
* ICD-11: MH11
* MeSH: C563856
* OMIM: 608800

## References
* Puffenberger EG et al. Mapping of sudden infant death with dysgenesis of the testes syndrome (SIDDT) by a SNP genome scan and identification of TSPYL loss of function. Proc Natl Acad Sci U S A 101:11689-94 (2004) doi:10.1073/pnas.0401194101
* Hering R et al. Genetic investigation of the TSPYL1 gene in sudden infant death syndrome. Genet Med 8:55-8 (2006) doi:10.1097/01.gim.0000195898.15290.03
